MNXR181967: D-alanine dehydrogenase

Reaction: D-alanine (MNXM1105731) + 2-demethylmenaquinone-8 (MNXM2178) + H2O (WATER) = pyruvate (MNXM23) + 2-demethylmenaquinol-8 (MNXM558) + NH4(+) (MNXM729302)
Mass and charge balanced.
EC numbers: 1.4.5.-

The same reaction in each source database:
- ModelSEED rxn36672 (D-alanine dehydrogenase; DALADEHYDROG-RXN.c.metaexp.CPD-12115_DEMETHYLMENAQUINONE): H2O + D-Alanine + 2-Demethylmenaquinone 8 = NH3 + Pyruvate + 2-Demethylmenaquinol 8
- ModelSEED rxn36677 (D-alanine dehydrogenase; DALADEHYDROG-RXN.p.metaexp.CPD-12115_DEMETHYLMENAQUINONE): H2O + D-Alanine + 2-Demethylmenaquinone 8 = NH3 + Pyruvate + 2-Demethylmenaquinol 8
